Streptozocin (part 5 of 25)
Rattus norvegicus, Comparative Toxicogenomics Database, MeSH D013311

- Trientine inhibits the reaction [Streptozocin results in increased expression of FN1 mRNA] (PMID 16973718)
- XLF-III-43 inhibits the reaction [Streptozocin results in increased expression of FN1 protein] (PMID 19895808)
- Zinc inhibits the reaction [Streptozocin results in increased expression of FN1 mRNA] (PMID 31009641)
- copper bis(3,5-diisopropylsalicylate) inhibits the reaction [Streptozocin results in decreased expression of FOXA2] (PMID 23795780)
- Butyric Acid inhibits the reaction [[Dietary Fats co-treated with Streptozocin] affects the localization of FOXO1 protein] (PMID 27270450)
- [Dietary Fats co-treated with Streptozocin] affects the localization of FOXO1 protein (PMID 27270450)
- Metformin inhibits the reaction [[Dietary Fats co-treated with Streptozocin] affects the localization of FOXO1 protein] (PMID 27270450)
- Resveratrol inhibits the reaction [Streptozocin results in decreased expression of FOXO1 mRNA] (PMID 22733486)
- Resveratrol inhibits the reaction [Streptozocin results in increased phosphorylation of and results in decreased activity of FOXO1 protein] (PMID 22733486)
- Streptozocin results in increased phosphorylation of and results in decreased activity of FOXO1 protein (PMID 22733486)
- Tribulus extract inhibits the reaction [Streptozocin results in decreased phosphorylation of FOXO1 protein] (PMID 36627075)
- Resveratrol inhibits the reaction [Streptozocin results in increased expression of FOXO3 protein] (PMID 23792339)
- [Streptozocin co-treated with Resveratrol co-treated with Ramipril] results in increased phosphorylation of FOXO3 protein (PMID 31062909)
- [Streptozocin co-treated with Resveratrol] results in increased phosphorylation of FOXO3 protein (PMID 31062909)
- [Resveratrol co-treated with Streptozocin] results in increased expression of FOXO3A mRNA (PMID 26071184)
- Acetates inhibits the reaction [[Streptozocin co-treated with Fructose] results in decreased expression of FSHB protein] (PMID 34656705)
- carvacrol affects the reaction [Streptozocin results in decreased expression of FSHB protein] (PMID 32153207)
- [Streptozocin co-treated with Fructose] results in decreased expression of FSHB protein (PMID 34656705)
- carvacrol affects the reaction [Streptozocin results in decreased expression of FSHR mRNA] (PMID 32153207)
- carvacrol affects the reaction [Streptozocin results in decreased expression of FSHR protein] (PMID 32153207)
- [Resveratrol co-treated with Streptozocin] results in increased expression of FXYD2 mRNA (PMID 25905778)
- 4-hydroxyphenylethanol inhibits the reaction [Streptozocin results in increased activity of G6PC1 protein] (PMID 25641191)
- bis(maltolato)oxovanadium(IV) inhibits the reaction [Streptozocin results in increased expression of G6PC1 mRNA] (PMID 12446591)
- citronellol inhibits the reaction [Streptozocin results in increased activity of G6PC1 protein] (PMID 26944432)
- Glyburide inhibits the reaction [Streptozocin results in increased activity of G6PC1 protein] (PMID 25641191)
- Phlorhizin inhibits the reaction [Streptozocin results in increased expression of G6PC1 mRNA] (PMID 12446591)
- Plant Extracts inhibits the reaction [Streptozocin results in decreased activity of G6PC1 protein] (PMID 26616445)
- Plant Extracts inhibits the reaction [Streptozocin results in increased expression of G6PC1 mRNA] (PMID 27038876)
- plumbagin inhibits the reaction [Streptozocin results in increased activity of G6PC1 protein] (PMID 22960630)
- Polysaccharides inhibits the reaction [Streptozocin results in decreased activity of G6PC1 protein] (PMID 26616445)
- Tribulus extract inhibits the reaction [Streptozocin results in increased expression of G6PC1 protein] (PMID 36627075)
- Trientine inhibits the reaction [Streptozocin results in increased expression of G6PC1 protein] (PMID 19634143)
- Glyburide inhibits the reaction [Streptozocin results in decreased activity of G6PC3 protein] (PMID 31345080)
- Hesperidin inhibits the reaction [Streptozocin results in decreased activity of G6PC3 protein] (PMID 31345080)
- 2-tert-butylhydroquinone inhibits the reaction [Streptozocin results in decreased expression of G6PD mRNA] (PMID 35478295)
- 2-tert-butylhydroquinone inhibits the reaction [Streptozocin results in decreased expression of G6PD protein] (PMID 35478295)
- 4-hydroxyphenylethanol inhibits the reaction [Streptozocin results in decreased activity of G6PD protein] (PMID 25641191)
- arjunolic acid inhibits the reaction [Streptozocin results in decreased activity of G6PD protein] (PMID 19133311, 19682444)
- citronellol inhibits the reaction [Streptozocin results in decreased activity of G6PD protein] (PMID 26944432)
- [Dietary Fats co-treated with Streptozocin] results in decreased activity of G6PD protein (PMID 36169646)
- G6PD protein promotes the reaction [Streptozocin results in decreased expression of NFE2L2 mRNA] (PMID 35478295)
- G6PD protein promotes the reaction [Streptozocin results in decreased expression of NFE2L2 protein] (PMID 35478295)
- geraniol inhibits the reaction [Streptozocin results in decreased activity of G6PD protein] (PMID 28330423)
- Gliclazide inhibits the reaction [Streptozocin results in decreased activity of G6PD protein] (PMID 28330423)
- Glyburide inhibits the reaction [Streptozocin results in decreased activity of G6PD protein] (PMID 25641191, 31345080)
- Hesperidin inhibits the reaction [Streptozocin results in decreased activity of G6PD protein] (PMID 31345080)
- myricetin inhibits the reaction [[Streptozocin co-treated with Cadmium] results in decreased activity of G6PD protein] (PMID 24923654)
- nerolidol inhibits the reaction [[Dietary Fats co-treated with Streptozocin] results in decreased activity of G6PD protein] (PMID 36169646)
- NFE2L2 protein inhibits the reaction [Streptozocin results in decreased expression of G6PD mRNA] (PMID 35478295)
- NFE2L2 protein inhibits the reaction [Streptozocin results in decreased expression of G6PD protein] (PMID 35478295)
- [Phytic Acid co-treated with Inositol] inhibits the reaction [Streptozocin results in decreased activity of G6PD protein] (PMID 28757134)
- Resveratrol inhibits the reaction [[Streptozocin co-treated with Niacinamide] affects the activity of G6PD protein] (PMID 19059388)
- [Streptozocin co-treated with Cadmium] results in decreased activity of G6PD protein (PMID 24923654)
- [Streptozocin co-treated with Niacinamide] affects the activity of G6PD protein (PMID 19059388)
- Curcumin inhibits the reaction [Streptozocin results in decreased expression of GAD1 mRNA] (PMID 23267840)
- INS1 protein inhibits the reaction [Streptozocin results in decreased expression of GAD1 mRNA] (PMID 23267840)
- Metformin inhibits the reaction [[Streptozocin co-treated with Dietary Fats] results in decreased expression of GAD1 protein] (PMID 35085591)
- [Streptozocin co-treated with Dietary Fats] results in decreased expression of GAD1 protein (PMID 35085591)
- [Resveratrol co-treated with Streptozocin] results in increased expression of GADD45B mRNA (PMID 25905778)
- Trientine inhibits the reaction [Streptozocin results in decreased expression of GATM protein] (PMID 19634143)
- Butyric Acid inhibits the reaction [[Dietary Fats co-treated with Streptozocin] results in increased expression of GCG protein] (PMID 27270450)
- [Dietary Fats co-treated with Streptozocin] results in increased expression of GCG protein (PMID 27270450)
- Metformin inhibits the reaction [[Dietary Fats co-treated with Streptozocin] results in increased expression of GCG protein] (PMID 27270450)
- Rosiglitazone inhibits the reaction [Streptozocin results in decreased expression of GCG mRNA] (PMID 18998217)
- Sitagliptin Phosphate inhibits the reaction [[Streptozocin co-treated with Niacinamide] results in decreased expression of GCG mRNA] (PMID 23466488)
- [Streptozocin co-treated with Niacinamide] results in decreased expression of GCG mRNA (PMID 23466488)
- [Dietary Fats co-treated with Streptozocin] results in decreased activity of GCK protein (PMID 36169646)
- [Dietary Fats co-treated with Streptozocin] results in decreased expression of GCK mRNA (PMID 35702883)
- nerolidol inhibits the reaction [[Dietary Fats co-treated with Streptozocin] results in decreased activity of GCK protein] (PMID 36169646)
- Plant Extracts inhibits the reaction [Streptozocin results in decreased expression of GCK mRNA] (PMID 27038876)
- repaglinide analog inhibits the reaction [[Dietary Fats co-treated with Streptozocin] results in decreased expression of GCK mRNA] (PMID 35702883)
- repaglinide inhibits the reaction [[Dietary Fats co-treated with Streptozocin] results in decreased expression of GCK mRNA] (PMID 35702883)
- diphenyldiselenide inhibits the reaction [Streptozocin results in decreased expression of GCLC mRNA] (PMID 33639173)
- diphenyldiselenide inhibits the reaction [Streptozocin results in decreased expression of GCLC protein] (PMID 33639173)
- Gliclazide inhibits the reaction [[Streptozocin co-treated with Niacinamide] results in decreased expression of GCLC mRNA] (PMID 21439372)
- Gliclazide inhibits the reaction [[Streptozocin co-treated with Niacinamide] results in decreased expression of GCLC protein] (PMID 21439372)
- Resveratrol inhibits the reaction [[Streptozocin co-treated with Niacinamide] results in decreased expression of GCLC mRNA] (PMID 21439372)
- Resveratrol inhibits the reaction [[Streptozocin co-treated with Niacinamide] results in decreased expression of GCLC protein] (PMID 21439372)
- [Streptozocin co-treated with Niacinamide] results in decreased expression of GCLC mRNA (PMID 21439372)
- [Streptozocin co-treated with Niacinamide] results in decreased expression of GCLC protein (PMID 21439372)
- Vitamin B 12 inhibits the reaction [Streptozocin results in decreased expression of GDNF protein] (PMID 38049026)
- Ibuprofen inhibits the reaction [Streptozocin results in increased expression of GFAP mRNA] (PMID 24333387)
- Ibuprofen inhibits the reaction [Streptozocin results in increased expression of GFAP protein] (PMID 24333387)
- Memantine inhibits the reaction [Streptozocin results in increased expression of GFAP mRNA] (PMID 24333387)
- Memantine inhibits the reaction [Streptozocin results in increased expression of GFAP protein] (PMID 24333387)
- Vitamin B 12 inhibits the reaction [Streptozocin results in increased expression of GFAP protein] (PMID 38049026)
- [Resveratrol co-treated with Streptozocin] results in increased expression of GGT1 mRNA (PMID 25905778)
- Trientine inhibits the reaction [Streptozocin results in decreased expression of GGT1 protein] (PMID 19634143)
- [Resveratrol co-treated with Streptozocin] results in decreased expression of GHR mRNA (PMID 25905778)
- GHRL protein promotes the reaction [Streptozocin results in decreased expression of SLC2A4 mRNA] (PMID 20219977)
- Gliclazide inhibits the reaction [[Streptozocin co-treated with Niacinamide] results in decreased activity of GLO1 protein] (PMID 21439372)
- Resveratrol inhibits the reaction [[Streptozocin co-treated with Niacinamide] results in decreased activity of GLO1 protein] (PMID 21439372)
- [Streptozocin co-treated with Niacinamide] results in decreased activity of GLO1 protein (PMID 21439372)
- [Fructose co-treated with Streptozocin] results in decreased expression of GLP1R mRNA (PMID 31468622)
- Ghrelin inhibits the reaction [[Fructose co-treated with Streptozocin] results in decreased expression of GLP1R mRNA] (PMID 31468622)
- [Dietary Fats co-treated with Streptozocin] results in decreased expression of GLUD1 mRNA (PMID 35702883)
- repaglinide analog affects the reaction [[Dietary Fats co-treated with Streptozocin] results in decreased expression of GLUD1 mRNA] (PMID 35702883)
- repaglinide inhibits the reaction [[Dietary Fats co-treated with Streptozocin] results in decreased expression of GLUD1 mRNA] (PMID 35702883)
- [Resveratrol co-treated with Streptozocin] results in increased expression of GLUL mRNA (PMID 25905778)
- Resveratrol inhibits the reaction [Streptozocin results in decreased expression of GLUL mRNA] (PMID 26677078)
- Resveratrol inhibits the reaction [Streptozocin results in decreased expression of GLUL protein] (PMID 26677078)
- acetovanillone inhibits the reaction [Streptozocin results in increased expression of GNA11 protein] (PMID 20691780)
- Acetylcysteine inhibits the reaction [Streptozocin results in decreased expression of GNAI2 protein] (PMID 18441196)
- diphenyleneiodonium inhibits the reaction [Streptozocin results in decreased expression of GNAI2 protein] (PMID 18441196)
- Acetylcysteine inhibits the reaction [Streptozocin results in decreased expression of GNAI3 protein] (PMID 18441196)
- diphenyleneiodonium inhibits the reaction [Streptozocin results in decreased expression of GNAI3 protein] (PMID 18441196)
- acetovanillone inhibits the reaction [Streptozocin results in increased expression of GNAQ protein] (PMID 20691780)
- Folic Acid inhibits the reaction [Streptozocin results in increased activity of GNMT protein] (PMID 16835399)
- Atorvastatin inhibits the reaction [Streptozocin results in increased secretion of GOT1 protein] (PMID 30657622)
- [Resveratrol co-treated with Streptozocin] results in decreased expression of GOT1 mRNA (PMID 25905778)
- Trientine inhibits the reaction [Streptozocin results in increased expression of GOT2 protein] (PMID 19634143)
- [Resveratrol co-treated with Streptozocin] results in decreased expression of GPD1 mRNA (PMID 25905778)
- [Dietary Fats co-treated with Streptozocin] results in decreased expression of GPRC6A mRNA (PMID 27488359)
- Warfarin inhibits the reaction [[Dietary Fats co-treated with Streptozocin] results in decreased expression of GPRC6A mRNA] (PMID 27488359)
- 4-hydroxyisoleucine inhibits the reaction [Streptozocin results in increased expression of GPT protein] (PMID 35072544)
- allyl isothiocyanate inhibits the reaction [Streptozocin promotes the reaction [Dietary Fats results in increased expression of GPT protein]] (PMID 30927557)
- Atorvastatin inhibits the reaction [Streptozocin results in increased secretion of GPT protein] (PMID 30657622)
- dapagliflozin inhibits the reaction [Streptozocin results in increased expression of GPT protein] (PMID 37352119)
- [Dietary Fats co-treated with Streptozocin] results in increased activity of GPT protein (PMID 29614383, 31100278, 36169646)
- [Dietary Fats co-treated with Streptozocin] results in increased expression of GPT protein (PMID 24877639)
- Ellagic Acid inhibits the reaction [[Dietary Fats co-treated with Streptozocin] results in increased expression of GPT protein] (PMID 24877639)
- Eugenol inhibits the reaction [Streptozocin results in increased expression of GPT protein] (PMID 38047382)
- Ficusin inhibits the reaction [[Streptozocin co-treated with Dietary Fats] results in increased activity of GPT protein] (PMID 27350165)
- Fungal Polysaccharides inhibits the reaction [[Dietary Fats co-treated with Streptozocin] results in increased activity of GPT protein] (PMID 31100278)
- Glyburide inhibits the reaction [Streptozocin results in increased activity of GPT protein] (PMID 29223569)
- mangiferin inhibits the reaction [Streptozocin results in increased activity of GPT protein] (PMID 29223569)
- Metformin inhibits the reaction [[Dietary Fats co-treated with Streptozocin] results in increased activity of GPT protein] (PMID 29614383)
- morin analog inhibits the reaction [[Streptozocin co-treated with Dietary Fats] results in increased activity of GPT protein] (PMID 24854284)
- naringenin inhibits the reaction [Streptozocin results in increased activity of GPT protein] (PMID 29223569)
- nerolidol inhibits the reaction [[Dietary Fats co-treated with Streptozocin] results in increased activity of GPT protein] (PMID 36169646)
- Pioglitazone inhibits the reaction [[Streptozocin co-treated with Dietary Fats] results in increased activity of GPT protein] (PMID 27350165)
- Plant Extracts inhibits the reaction [[Dietary Fats co-treated with Streptozocin] results in increased activity of GPT protein] (PMID 29614383)
- Resveratrol inhibits the reaction [Streptozocin results in increased expression of GPT protein] (PMID 26071184)
- sodium tungstate(VI) inhibits the reaction [Streptozocin results in increased activity of GPT protein] (PMID 11357483)
- [Streptozocin co-treated with Dietary Fats] results in increased activity of GPT protein (PMID 24854284, 27350165, 37054934)
- Streptozocin promotes the reaction [Dietary Fats results in increased expression of GPT protein] (PMID 30927557)
- Tribulus extract inhibits the reaction [Streptozocin results in increased activity of GPT protein] (PMID 36627075)
- Zinc Compounds inhibits the reaction [[Streptozocin co-treated with Dietary Fats] results in increased activity of GPT protein] (PMID 24854284)
- [Zinc co-treated with Selenium] inhibits the reaction [Streptozocin results in increased expression of GPT protein] (PMID 32233808)
- allyl methyl sulfide inhibits the reaction [Streptozocin results in decreased activity of GPX1 protein] (PMID 30318971)
- [Carbamazepine affects the susceptibility to [Dietary Fats co-treated with Streptozocin]] which results in decreased expression of GPX1 mRNA (PMID 35786680)
- Curcumin inhibits the reaction [Streptozocin results in decreased expression of GPX1 mRNA] (PMID 23267840)
- [[Dietary Fats co-treated with Carbamazepine] affects the susceptibility to Streptozocin] which results in decreased expression of GPX1 mRNA (PMID 35786680)
- [Dietary Fats co-treated with Streptozocin co-treated with Carbamazepine] results in decreased expression of GPX1 mRNA (PMID 35786680)
- diphenyldiselenide inhibits the reaction [Streptozocin results in decreased expression of GPX1 mRNA] (PMID 33639173)
- INS1 protein inhibits the reaction [Streptozocin results in decreased expression of GPX1 mRNA] (PMID 23267840)
- Resveratrol inhibits the reaction [Streptozocin results in decreased expression of GPX1 mRNA] (PMID 24740756)
- [[Streptozocin co-treated with Carbamazepine] affects the susceptibility to Dietary Fats] which results in decreased expression of GPX1 mRNA (PMID 35786680)
- Trientine inhibits the reaction [Streptozocin results in increased expression of GPX1 protein] (PMID 19634143)
- [Carbamazepine affects the susceptibility to [Dietary Fats co-treated with Streptozocin]] which results in increased expression of GPX2 mRNA (PMID 35786680)
- [[Dietary Fats co-treated with Carbamazepine] affects the susceptibility to Streptozocin] which results in increased expression of GPX2 mRNA (PMID 35786680)
- [Dietary Fats co-treated with Streptozocin co-treated with Carbamazepine] results in increased expression of GPX2 mRNA (PMID 35786680)
- [Resveratrol co-treated with Streptozocin] results in increased expression of GPX2 mRNA (PMID 25905778)
- [[Streptozocin co-treated with Carbamazepine] affects the susceptibility to Dietary Fats] which results in increased expression of GPX2 mRNA (PMID 35786680)
- Trientine inhibits the reaction [Streptozocin results in increased expression of GPX3 protein] (PMID 19634143)
- [Zinc co-treated with Selenium] inhibits the reaction [Streptozocin results in decreased expression of GPX4 protein] (PMID 32233808)
- [Zinc co-treated with Selenium] inhibits the reaction [Streptozocin results in decreased expression of GPX5 protein] (PMID 32233808)
- Curcumin inhibits the reaction [Streptozocin results in increased expression of GRIA4 protein] (PMID 23267840)
- INS1 protein inhibits the reaction [Streptozocin results in increased expression of GRIA4 protein] (PMID 23267840)
- Curcumin inhibits the reaction [Streptozocin results in increased expression of GRIN1 mRNA] (PMID 23267840)
- Curcumin inhibits the reaction [Streptozocin results in increased expression of GRIN1 protein] (PMID 23267840)
- INS1 protein inhibits the reaction [Streptozocin results in increased expression of GRIN1 mRNA] (PMID 23267840)
- INS1 protein inhibits the reaction [Streptozocin results in increased expression of GRIN1 protein] (PMID 23267840)
- tempol inhibits the reaction [Streptozocin results in increased localization of GRK2 protein] (PMID 16478977)
- scutellarin inhibits the reaction [Streptozocin results in increased expression of GSDMD protein] (PMID 37081038)
- Curcumin inhibits the reaction [Streptozocin results in decreased phosphorylation of GSK3B protein] (PMID 25541178)
- hesperetin inhibits the reaction [[Streptozocin co-treated with Dietary Fats] results in increased expression of GSK3B protein] (PMID 34922902)
- Metformin inhibits the reaction [[Streptozocin co-treated with Coconut Oil co-treated with Cholesterol] results in decreased phosphorylation of GSK3B protein] (PMID 31877369)
- Phosphocreatine inhibits the reaction [Streptozocin results in decreased phosphorylation of GSK3B protein] (PMID 34455488)
- Plant Extracts inhibits the reaction [[Streptozocin co-treated with Coconut Oil co-treated with Cholesterol] results in decreased phosphorylation of GSK3B protein] (PMID 31877369)
- Plant Extracts inhibits the reaction [[Streptozocin co-treated with Dietary Fats] results in increased expression of GSK3B protein] (PMID 34922902)
- Plant Extracts inhibits the reaction [Streptozocin results in increased expression of GSK3B mRNA] (PMID 27038876)
- Quercetin inhibits the reaction [[Streptozocin co-treated with Dietary Fats] results in increased expression of GSK3B protein] (PMID 34922902)
- [Streptozocin co-treated with Coconut Oil co-treated with Cholesterol] results in decreased phosphorylation of GSK3B protein (PMID 31877369)
- [Streptozocin co-treated with Dietary Fats] results in increased expression of GSK3B protein (PMID 34922902)
- Streptozocin results in decreased expression of and results in decreased phosphorylation of GSK3B protein (PMID 35442559)
- STUB1 inhibits the reaction [Streptozocin results in decreased expression of and results in decreased phosphorylation of GSK3B protein] (PMID 35442559)
- Tribulus extract inhibits the reaction [Streptozocin results in decreased phosphorylation of GSK3B protein] (PMID 36627075)
- Acetylcysteine inhibits the reaction [Streptozocin results in decreased activity of GSR protein] (PMID 19840221)
- arjunolic acid inhibits the reaction [Streptozocin results in decreased activity of GSR protein] (PMID 19682444, 20053369)
- Bezafibrate inhibits the reaction [Streptozocin results in decreased activity of GSR protein] (PMID 17145126)
- [Carmustine results in decreased activity of GSR protein] which results in increased susceptibility to Streptozocin (PMID 15720826)
- caryophyllene inhibits the reaction [Streptozocin results in decreased activity of GSR protein] (PMID 26748309)
- Chromium inhibits the reaction [Streptozocin results in decreased activity of GSR protein] (PMID 23122718)
- chromium tripicolinate inhibits the reaction [Streptozocin results in decreased activity of GSR protein] (PMID 23122718)
- [Dietary Fats co-treated with Streptozocin] results in decreased activity of GSR protein (PMID 24877639)
- Ellagic Acid inhibits the reaction [[Dietary Fats co-treated with Streptozocin] results in decreased activity of GSR protein] (PMID 24877639)
- Gallic Acid inhibits the reaction [[Streptozocin co-treated with Dietary Fats] results in decreased activity of GSR protein] (PMID 26341651)
- geraniol inhibits the reaction [Streptozocin affects the activity of GSR protein] (PMID 24752916)
- Gliclazide inhibits the reaction [[Niacinamide co-treated with Streptozocin] results in decreased activity of GSR protein] (PMID 20307516)
- Gliclazide inhibits the reaction [[Streptozocin co-treated with Niacinamide] results in decreased activity of GSR protein] (PMID 21439372)
- Glyburide inhibits the reaction [Streptozocin results in decreased activity of GSR protein] (PMID 26748309)
- Glyburide inhibits the reaction [Streptozocin results in decreased expression of GSR protein] (PMID 33724628)
- INS protein promotes the reaction [Streptozocin results in increased activity of GSR protein] (PMID 22940631)
- Metformin inhibits the reaction [Streptozocin results in decreased activity of GSR protein] (PMID 35414346)
- morin inhibits the reaction [Streptozocin results in decreased activity of GSR protein] (PMID 35414346)
- [Niacinamide co-treated with Streptozocin] results in decreased activity of GSR protein (PMID 20307516)
- piperlongumine inhibits the reaction [Streptozocin results in decreased expression of GSR protein] (PMID 33724628)
- Resveratrol inhibits the reaction [[Niacinamide co-treated with Streptozocin] results in decreased activity of GSR protein] (PMID 20307516)
- Resveratrol inhibits the reaction [[Streptozocin co-treated with Niacinamide] results in decreased activity of GSR protein] (PMID 21439372)
- Rosiglitazone inhibits the reaction [Streptozocin promotes the reaction [Dietary Fats results in decreased activity of GSR protein]] (PMID 29441829)
- Sodium Selenite inhibits the reaction [Streptozocin results in decreased activity of GSR protein] (PMID 22476978)
- [Streptozocin co-treated with Dietary Fats] results in decreased activity of GSR protein (PMID 26341651)
- [Streptozocin co-treated with Niacinamide] results in decreased activity of GSR protein (PMID 21439372)
- Streptozocin promotes the reaction [Dietary Fats results in decreased activity of GSR protein] (PMID 29441829)
- Zinc inhibits the reaction [Streptozocin results in decreased activity of GSR protein] (PMID 31009641)
- [Zinc Sulfate results in increased abundance of Zinc] inhibits the reaction [Streptozocin results in decreased activity of GSR protein] (PMID 32864810)
- palmidrol analog inhibits the reaction [[Streptozocin co-treated with iomeprol] results in increased expression of GSTA1 protein] (PMID 26474837)
- [Streptozocin co-treated with iomeprol] results in increased expression of GSTA1 protein (PMID 26474837)
- Trientine inhibits the reaction [Streptozocin results in increased expression of GSTA2 protein] (PMID 19634143)
- Trientine inhibits the reaction [Streptozocin results in decreased expression of GSTA3 protein] (PMID 19634143)
- vanadyl sulfate inhibits the reaction [Streptozocin results in increased expression of GSTA3 mRNA] (PMID 16684804)
- [Resveratrol co-treated with Streptozocin] results in increased expression of GSTA5 mRNA (PMID 25905778)
- vanadyl sulfate inhibits the reaction [Streptozocin results in increased expression of GSTM2 mRNA] (PMID 16684804)
- Gliclazide inhibits the reaction [[Streptozocin co-treated with Niacinamide] results in decreased expression of GSTM3 mRNA] (PMID 21439372)
- Resveratrol inhibits the reaction [[Streptozocin co-treated with Niacinamide] results in decreased expression of GSTM3 mRNA] (PMID 21439372)
- [Streptozocin co-treated with Niacinamide] results in decreased expression of GSTM3 mRNA (PMID 21439372)
- vanadyl sulfate inhibits the reaction [Streptozocin results in increased expression of GSTM5 mRNA] (PMID 16684804)
- Trientine inhibits the reaction [Streptozocin results in increased expression of GSTT3 protein] (PMID 19634143)
- Streptozocin results in decreased expression of and results in decreased activity of GULO protein (PMID 12398930)
- Plant Extracts inhibits the reaction [Streptozocin results in decreased expression of GYS1 mRNA] (PMID 27038876)
- Tribulus extract inhibits the reaction [Streptozocin results in increased phosphorylation of GYS1 protein] (PMID 36627075)
- Resveratrol inhibits the reaction [[Streptozocin co-treated with Niacinamide] affects the activity of GYS2 protein] (PMID 19059388)
- [Streptozocin co-treated with Niacinamide] affects the activity of GYS2 protein (PMID 19059388)
- [Resveratrol co-treated with Streptozocin] results in increased expression of H19 mRNA (PMID 25905778)
- [Streptozocin co-treated with iron pentacarbonyl] results in increased expression of HAMP mRNA (PMID 22170771)
- [Resveratrol co-treated with Streptozocin] results in decreased expression of HAO2 mRNA (PMID 25905778)
- Trientine inhibits the reaction [Streptozocin results in decreased expression of HAO2 protein] (PMID 19634143)
- dapagliflozin inhibits the reaction [[Streptozocin co-treated with Fructose] results in increased expression of HAVCR1 protein] (PMID 30551545)
- dapagliflozin promotes the reaction [Metformin inhibits the reaction [[Streptozocin co-treated with Fructose] results in increased expression of HAVCR1 protein]] (PMID 30551545)
- Metformin inhibits the reaction [[Streptozocin co-treated with Fructose] results in increased expression of HAVCR1 protein] (PMID 30551545)
- Metformin promotes the reaction [dapagliflozin inhibits the reaction [[Streptozocin co-treated with Fructose] results in increased expression of HAVCR1 protein]] (PMID 30551545)
- [Streptozocin co-treated with Fructose] results in increased expression of HAVCR1 protein (PMID 30551545)
- sulbutiamine inhibits the reaction [Streptozocin results in increased expression of HAVCR1 protein] (PMID 37224990)
- coumarin inhibits the reaction [[Streptozocin co-treated with Niacinamide] results in increased glycosylation of HBA1 protein] (PMID 19647726)
- [Streptozocin co-treated with Niacinamide] results in increased glycosylation of HBA1 protein (PMID 19647726)
- Trientine inhibits the reaction [Streptozocin results in decreased expression of HBB-B1 protein] (PMID 19634143)
- [Resveratrol co-treated with Streptozocin] results in increased expression of HCK mRNA (PMID 25905778)
- Acetates inhibits the reaction [[Streptozocin co-treated with Fructose] results in increased expression of HDAC5 protein] (PMID 34656705)
- [Streptozocin co-treated with Fructose] results in increased expression of HDAC5 protein (PMID 34656705)
- bicalutamide promotes the reaction [[Streptozocin co-treated with Dietary Fats] results in increased expression of HIF1A protein] (PMID 35151640)
